Pathway figure: Riboflavin biosynthetic pathway (RFBP, yellow box) and interconnected metabolic pathways in microorganisms
Paper: Biosynthesis, Regulation, and Biotechnological Production Strategies of Riboflavin (Vitamin B2) and Its Derivatives: A Review. Raziel Arturo Jiménez-Nava, et al. Pharmaceuticals (Basel). 2026 Mar;19(3). PMC13028884, F2

Caption: The riboflavin biosynthetic pathway (RFBP, yellow box) and interconnected metabolic pathways in microorganisms. Glycolysis (green box); non-oxidative pentose phosphate pathway (NOPPP, red box); oxidative pentose phosphate pathway (OPPP, blue box); tricarboxylic acid (TCA) cycle (pink circle); purine network, including biosynthesis, salvage, degradation, and interconversion pathways (gray box); biosynthesis of amino acids required for the PBP (white box). The dashed white boxes represent the pyrimidine network and folate biosynthesis pathways, which are metabolically competitive with RF biosynthesis because they share key cofactors and intermediates. G6P, glucose-6-phosphate; F6P, fructose-6-phosphate; F1,6-P, fructose-1,6-biphosphate; G3P, glyceraldehyde-3-phosphate; Pyr, pyruvate; AcCoA, acetyl-CoA; OAA, oxalacetate; AKG, α-ketoglutarate; TCA cycle, tricarboxylic acid cycle; 6PGL, 6-phosphogluconolactone; 6PG, 6-phosphogluconate; Ru5P, ribulose-5-phosphate; R5P, ribose-5-phosphate; X5P, xylulose-5-phosphate; E4P, erythrose-4-phosphate; S7P, sedoheptulose-7-phosphate; PRPP, phosphoribosyl pyrophosphate; Gly, glycine; L-Gln, L-glutamine; L-Asp, L-aspartate; AMP, adenosine monophosphate; IMP, inosine monophosphate; XMP, xanthosine monophosphate; GMP, guanosine monophosphate; ATP, adenosine triphosphate; GTP, guanosine triphosphate; DHBP, 3,4-dihydroxy-2-butanone-4-phosphate; NH3, ammonia; L-Ser, L-serine; L-Thr, L-threonine; L-Glu, L-glutamate. Dotted arrows represent abbreviated reactions; solid arrows denote direct reactions. Green arrows denote purine interconversion reactions, red arrows indicate purine salvage reactions, and blue arrows represent purine nucleotide and nucleoside degradation reactions. The figure was constructed based on information from references [70,105,126,127,128,129]
